Curated chemical-gene interactions, Comparative Toxicogenomics Database
Organism: organism not stated

The compound results in decreased activity of protein:
- KCNQ1 (PMID 18568022)

Interactions in context:
- the compound inhibits the reaction [[KCNQ2 protein binds to KCNQ3 protein] which results in increased transport of Thallium] (PMID 20208034)

Effects on cell and tissue processes:
- the compound results in increased negative regulation of voltage-gated potassium channel activity (PMID 32717242)

Compound: linopirdine (MeSH C061017)
